EC 3.1.1.17: gluconolactonase (BRENDA) (part 2 of 2)
Reaction: D-glucono-1,5-lactone + H2O = D-gluconate

Names used:
- ALase; Euglena gracilis [Ishikawa 2008]
- aldonolactonase; Euglena gracilis [Ishikawa 2008]
- GL; Aspergillus niger [Ogawa 2002]
- glucono-delta-lactonase; Zymomonas mobilis [Pedruzzi 2007]
- GNL; Mus musculus, Xanthomonas campestris, Homo sapiens, Zymomonas mobilis subsp. mobilis [Kondo 2008, Chen 2008, Kagami 2013, Aizawa 2013, Alvin 2017]
- human paraoxonase 1; Homo sapiens [Nguyen 2009]
- membrane-bound D-glucono-delta-lactone hydrolase; Gluconobacter oxydans [Shinagawa 2009]
- MGL; Gluconobacter oxydans [Shinagawa 2009]
- paraoxonase1; Homo sapiens [Tavori 2008]
- PON1; Homo sapiens [Tavori 2008, Nguyen 2009]
- PpgL; Pseudomonas aeruginosa [Tarighi 2008]
- PpgL-like protein; Pseudomonas syringae pv. syringae [Tarighi 2011]
- PspL; Pseudomonas syringae pv. syringae [Tarighi 2011]
- regucalcin; Homo sapiens, Mus musculus [Aizawa 2013]
- senescence marker protein 30; Rattus norvegicus [Kondo 2006]
- senescence marker protein-30; Mus musculus, Homo sapiens [Kagami 2013, Aizawa 2013]
- senescence marker protein-30/gluconolactonase; Mus musculus [Furusawa 2008]
- SMP-30; Xanthomonas campestris [Chen 2008]
- SMP30; Rattus norvegicus, Mus musculus, Euglena gracilis, Homo sapiens [Kondo 2006, Kondo 2008, Ishikawa 2008, Kagami 2013, Aizawa 2013]
- SMP30/GNL; Mus musculus [Kondo 2008, Furusawa 2008]
- XC5397; Xanthomonas campestris [Chen 2008]

References:
[Ogawa 2002] Ogawa, K.; Nakajima-Kambe, T.; Nakahara, T.; Kokufuta, E. Coimmobilization of gluconolactonase with glucose oxidase for improvement in kinetic property of enzymatically induced volume collapse in ionic gels (2002), Biomacromolecules, 3, 625-631.
[Kondo 2006] Kondo, Y.; Inai, Y.; Sato, Y.; Handa, S.; Kubo, S.; Shimokado, K.; Goto, S.; Nishikimi, M.; Murayama, N.; Ishigami, A. Senecence marker protein 30 functions as gluconolactonase in L-ascorbic acid biosynthesis, and its knockout mice are prone to scurvy (2006), Proc. Natl. Acad. Sci. USA, 103, 5723-2728.
[Pedruzzi 2007] Pedruzzi, I.; Malvessi, E.; Mata, V.G.; Silva, E.A.; Silveira, M.M.; Rodrigues, A.E. Quantification of lactobionic acid and sorbitol from enzymatic reaction of fructose and lactose by high-performance liquid chromatography (2007), J. Chromatogr. A, 1145, 128-132.
[Kondo 2008] Kondo, Y.; Sasaki, T.; Sato, Y.; Amano, A.; Aizawa, S.; Iwama, M.; Handa, S.; Shimada, N.; Fukuda, M.; Akita, M.; Lee, J.; Jeong, K.S.; Maruyama, N.; Ishigami, A. Vitamin C depletion increases superoxide generation in brains of SMP30/GNL knockout mice (2008), Biochem. Biophys. Res. Commun., 377, 291-296.
[Furusawa 2008] Furusawa, H.; Sato, Y.; Tanaka, Y.; Inai, Y.; Amano, A.; Iwama, M.; Kondo, Y.; Handa, S.; Murata, A.; Nishikimi, M.; Goto, S.; Maruyama, N.; Takahashi, R.; Ishigami, A. Vitamin C is not essential for carnitine biosynthesis in vivo: verification in vitamin C-depleted senescence marker protein-30/gluconolactonase knockout mice (2008), Biol. Pharm. Bull., 31, 1673-1679.
[Tavori 2008] Tavori, H.; Khatib, S.; Aviram, M.; Vaya, J. Characterization of the PON1 active site using modeling simulation, in relation to PON1 lactonase activity (2008), Bioorg. Med. Chem., 16, 7504-7509.
[Shinagawa 2009] Shinagawa, E.; Ano, Y.; Yakushi, T.; Adachi, O.; Matsushita, K. Solubilization, purification, and properties of membrane-bound D-glucono-delta-lactone hydrolase from Gluconobacter oxydans (2009), Biosci. Biotechnol. Biochem., 73, 241-244.
[Ishikawa 2008] Ishikawa, T.; Nishikawa, H.; Gao, Y.; Sawa, Y.; Shibata, H.; Yabuta, Y.; Maruta, T.; Shigeoka, S. The pathway via D-galacturonate/L-galactonate is significant for ascorbate biosynthesis in Euglena gracilis: identification and functional characterization of aldonolactonase (2008), J. Biol. Chem., 283, 31133-31141.
[Chen 2008] Chen, C.N.; Chin, K.H.; Wang, A.H.; Chou, S.H. The first crystal structure of gluconolactonase important in the glucose secondary metabolic pathways (2008), J. Mol. Biol., 384, 604-614.
[Tarighi 2008] Tarighi, S.; Wei, Q.; Camara, M.; Williams, P.; Fletcher, M.P.; Kajander, T.; Cornelis, P. The PA4204 gene encodes a periplasmic gluconolactonase (PpgL) which is important for fitness of Pseudomonas aeruginosa (2008), Microbiology, 154, 2979-2990.
[Nguyen 2009] Nguyen, S.D.; Hung, N.D.; Cheon-Ho, P.; Ree, K.M.; Dai-Eun, S. Oxidative inactivation of lactonase activity of purified human paraoxonase 1 (PON1) (2009), Biochim. Biophys. Acta, 1790, 155-160.
[Tarighi 2011] Tarighi, S.; Taheri, P. The role of a periplasmic gluconolactonase (PpgL)-like protein in Pseudomonas syringae pv. syringae B728a (2011), World J. Microbiol. Biotechnol., 27, 1303-1311.
[Kagami 2013] Kagami, Y.; Kondo, Y.; Handa, S.; Maruyama, N.; Ishigami, A. Senescence marker protein-30/gluconolactonase expression in the mouse ovary during gestation (2013), Biol. Pharm. Bull., 36, 2005-2008.
[Aizawa 2013] Aizawa, S.; Senda, M.; Harada, A.; Maruyama, N.; Ishida, T.; Aigaki, T.; Ishigami, A.; Senda, T. Structural basis of the gamma-lactone-ring formation in ascorbic acid biosynthesis by the senescence marker protein-30/gluconolactonase (2013), PLoS ONE, 8, e53706.
[Alvin 2017] Alvin, A.; Kim, J.; Jeong, G.T.; Tsang, Y.F.; Kwon, E.E.; Neilan, B.A.; Jeon, Y.J. Industrial robustness linked to the gluconolactonase from Zymomonas mobilis (2017), Appl. Microbiol. Biotechnol., 101, 5089-5099 .